The Renin-Angiotensin System and Vitamin D in Keloid Disorder—A Review
The Role of the Renin-Angiotensin System and Vitamin D in Keloid Disorder—A Review. Ethan J. Kilmister, et al. Front Surg. 2019;6:67. PMC6988818, F2

A proposed model of keloid disorder showing embryonic stem cell (ESC)-like cells within keloid-associated lymphoid tissues (KALTs), regulated by a microenvironmental niche with resultant proliferation and accumulation of fibroblasts and myofibroblasts in the keloid lesion (KL) via a mesenchymal stem cell intermediate through an endothelial-to-mesenchymal transition (endo-MT). The renin-angiotensin system (RAS) plays a central role in the microenvironmental niche with complex interactions with the immune system/inflammation, vitamin D, vitamin D deficiency (VDD), vitamin D receptor (VDR), and hypertension. VDD which is caused by reduced sunlight/UVB radiation, and leads to increased RAS activity and the resultant hypertension. VDD also directly leads to hypertension. Increased RAS activity also activates the immune system. The complex interactions between these elements lead to activation of various pro-fibrotic signaling pathways leading to generation of fibroblasts and myofibroblasts. Hypertension has a direct pro-fibrotic effect and contributes to the conducive microenvironment for the ESC-like cells within the KALTs. VDD increases RAS activity, with activation of the immune system/inflammation leading to an altered microenvironmental niche via the IL-6 and IL-17 axis. This increased RAS activity activates TGF-β/Smad signaling to promote EndoMT. Binding of vitamin D to VDR results in a genomic effect which counteracts the profibrotic signaling pathways. VDR transcriptional activity inhibits keloid fibroblast proliferation. VDR transcriptional activity also inhibits the pro-fibrotic TGF-β/Smad signaling pathway, down-regulates genes for EndoMT, and so may influence the formation of fibroblasts and myofibroblasts within KLs. ECM, extracellular matrix; TGF-β, transforming growth factor-β; MMP-1, matrix metalloproteinase-1; TIMP-1, tissue inhibitor of metalloproteinase-1; IL, interleukin; UVB, ultraviolet B; VEGF, vascular endothelial growth factor. “+” signifies a positive effect; “−” signifies a negative effect.

Candidate Homo sapiens genes, from OCR of the figure and alias matching: VDR, MMP1, SELL
Candidate Mus musculus genes, from OCR of the figure and alias matching: Vdr, ras, Sell
